Relations of Homo sapiens MMP23A in Comparative Toxicogenomics Database, through Pathway Commons

MMP23A is affected by 17beta-estradiol [PMID 23019147]; amiodarone [PMID 19774075]; benzo[a]pyrene [PMID 27901495]; doxorubicin [PMID 29803840]; valproic acid [PMID 29154799].